EC 3.6.1.69: 8-oxo-(d)GTP phosphatase

Reaction catalysed:
- 8-oxo-GTP + H2O = 8-oxo-GDP + phosphate + H(+)
- 8-oxo-dGTP + H2O = 8-oxo-dGDP + phosphate + H(+)
Comments:
- The enzyme, characterized from the bacterium Mycobacterium tuberculosis, catalyzes the hydrolysis of both 8-oxo-GTP and 8-oxo-dGTP, thereby preventing transcriptional and translational errors caused by oxidative damage.
- The enzyme is highly specific.
- Unlike EC 3.6.1.55, it removes only a single phosphate group.
- The nucleoside diphosphate products are hydrolyzed further by EC 3.6.1.58.
Class: Hydrolases (EC 3.-.-.-) > Acting on acid anhydrides (EC 3.6.-.-) > In phosphorus-containing anhydrides (EC 3.6.1.-)
Rhea reactions: 8-oxo-dGTP + H2O = 8-oxo-dGDP + phosphate + H(+) (RHEA:59980); 8-oxo-GTP + H2O = 8-oxo-GDP + phosphate + H(+) (RHEA:60032)
Cofactors recorded on its proteins: Mg(2+) (4)

Swiss-Prot proteins (4 in 4 organisms):
- Deinococcus radiodurans (strain ATCC 13939 / DSM 20539 / JCM 16871 / CCUG 27074 / LMG 4051 / NBRC 15346 / NCIMB 9279 / VKM B-1422 / R1): DR_1025 (Q9RVK2)
- Mycobacterium tuberculosis (strain ATCC 25618 / H37Rv): mutT1 (P9WIY3)
- Mycobacterium tuberculosis (strain CDC 1551 / Oshkosh): mutT1 (P9WIY2)
- Mycolicibacterium smegmatis (strain ATCC 700084 / mc(2)155) (Mycobacterium smegmatis): mutT1 (A0QUZ2)
